Mechanism of cAMP inhibition of MAPK activity
Identification of the Raf-1 Signaling Pathway Used by cAMP to Inhibit p42/p44 MAPK in Rat Lacrimal Gland Acini: Role in Potentiation of Protein Secretion. Chika Funaki, et al. Invest Ophthalmol Vis Sci. 2010 Dec;51(12):6321-6328. PMC3055758, F8

Schematic diagram of the mechanism of cAMP inhibition of MAPK activity. Upon stimulation in lacrimal gland acini, both VIP and the cholinergic agonist acetylcholine are released from parasympathetic nerves, which bind to their receptors and stimulate secretion by increasing [Ca2+]i and activity of PKC. The VIP receptor activates adenylate cyclase (AC) through the G protein Gαs to increase intracellular [cAMP]. cAMP, in turn, stimulates PKA activity, which leads to protein secretion. cAMP is quickly broken down to AMP by phosphodiesterase (PDE). After binding to their receptors, cholinergic agonists activate the tyrosine kinases Pyk2 and Src to stimulate the kinase cascade of Ras, Raf-1, MEK, and MAPK. EGF also activates this cascade in a similar manner. Activation of MAPK attenuates protein secretion. In addition to stimulating protein secretion, PKA inhibits Raf-1 activity, which, in turn, decreases the activity of MEK and MAPK, relieving the inhibition of secretion by MAPK and thereby potentiating secretion.

Automatic matches of the figure's words to Homo sapiens gene names (unchecked): EGF, VIP, SRC
